MNXR144730: glycerol-3-phosphate O-acyltransferase

Reaction: 3 tetradecanoyl-CoA (MNXM1104283) + 3 octadecanoyl-CoA (MNXM1104352) + 10 hexadecanoyl-CoA (MNXM1106160) + 100 sn-glycerol 3-phosphate (MNXM66) + 34 Anteiso-C15:0 CoA (MNXM8304) + 17 Anteiso-C17:0 CoA (MNXM8305) + Iso-C14:0 CoA (MNXM8749) + 20 Iso-C15:0 CoA (MNXM8751) + 5 Iso-C16:0 CoA (MNXM8753) + 7 Iso-C17:0 CoA (MNXM8755) = 1 Acyl sn glycerol 3 phsophate (MNXM6656) + 100 CoA (MNXM727276)
Not balanced or not checked.
EC numbers: 2.3.1.15 (glycerol-3-phosphate 1-O-acyltransferase)

The same reaction in each source database:
- ModelSEED rxn10410 (glycerol-3-phosphate O-acyltransferase; G3POA_BS): Glycerol-3-phosphate + 0.1 Palmitoyl-CoA + 0.03 strcoa + 0.03 Myristoyl-CoA + 0.07 Iso-C17:0 CoA + 0.17 Anteiso-C17:0 CoA + 0.01 Iso-C14:0 CoA + 0.2 Iso-C15:0 CoA + 0.34 Anteiso-C15:0 CoA + 0.05 Iso-C16:0 CoA = CoA + 0.84 H+ + 0.01 1ag3p_BS
